Biotransformation rule bt0260: disubstituted Disulfide -> two Thiols (EAWAG-BBD)

Aerobic Likelihood: Likely
EAWAG-BBD Reaction(s):
- Benzyl disulfide (C(SSCc1ccccc1)c1ccccc1) + 2H+ + 2e- => Benzyl mercaptan (SCc1ccccc1); catalysed by no enzyme named.
- 3,3'-Dithiodipropionate ([O-]C(=O)CCSSCCC([O-])=O) + 2e- + 2H+ => 3-Mercaptopropionate ([O-]C(=O)CCS); catalysed by 3,3'-dithiodipropionate disulfide reductase (EC 1.8.1.-); reference: Wubbeler JH, Bruland N, Kretschmer K, Steinbuchel A. Appl Environ Microbiol (2008) 74(13): 4028-35.
Comments:
Rule will produce cis products in rings with double bonds.
Enzymes whose known reactions match this rule in silico (enviLink): 3,3`-dithiodipropionate disulfide reductase (EC 1.8.1.-); asparagusate reductase (EC 1.8.1.11).